Organism: Brucella anthropi (strain ATCC 49188 / DSM 6882 / CCUG 24695 / JCM 21032 / LMG 3331 / NBRC 15819 / NCTC 12168 / Alc 37) (Ochrobactrum anthropi)

Member: tRNA (guanine-N(7)-)-methyltransferase, gene trmB (Oant_0751), UniProt A6WWW9, EC 2.1.1.33
  guanosine(46) in tRNA + S-adenosyl-L-methionine = N(7)-methylguanosine(46) in tRNA + S-adenosyl-L-homocysteine [RHEA:42708]
  Evidence for the pathway: by sequence model

Pathway: N(7)-methylguanine-tRNA biosynthesis (trna modification) in Brucella anthropi (strain ATCC 49188 / DSM 6882 / CCUG 24695 / JCM 21032 / LMG 3331 / NBRC 15819 / NCTC 12168 / Alc 37) (Ochrobactrum anthropi).
